Organism: Salmonella dublin (strain CT_02021853)

Member: Uronate isomerase, gene uxaC (SeD_A3482), UniProt B5FV01, EC 5.3.1.12
  D-glucuronate = D-fructuronate [RHEA:13049]
  aldehydo-D-galacturonate = keto-D-tagaturonate [RHEA:27702]
  Evidence for the pathway: by sequence model
Member: Mannonate dehydratase, gene uxuA (SeD_A3480), UniProt B5FUZ9, EC 4.2.1.8
  D-mannonate = 2-dehydro-3-deoxy-D-gluconate + H2O [RHEA:20097]
  Cofactors: Fe(2+), Mn(2+)
  Function: Catalyzes the dehydration of D-mannonate.
  Evidence for the pathway: by sequence model

Pathway: pentose and glucuronate interconversion (carbohydrate metabolism) in Salmonella dublin (strain CT_02021853).
